mxaC protein
KEGG ortholog K16257
Symbol: mxaC

## Pathways
  Methane metabolism (map00680)
  Metabolic pathways (map01100)
  Microbial metabolism in diverse environments (map01120)

## References
  Amaratunga K et al. The methanol oxidation genes mxaFJGIR (S) ACKLD in Methylobacterium extorquens. FEMS Microbiol Lett 146:31-8 (1997) PMID:8997703
  Luesken FA et al. Effect of oxygen on the anaerobic methanotroph 'Candidatus Methylomirabilis oxyfera': kinetic and transcriptional analysis. Environ Microbiol 14:1024-34 (2012) doi:10.1111/j.1462-2920.2011.02682.x
  Kalyuzhnaya MG et al. Characterization of a novel methanol dehydrogenase in representatives of Burkholderiales: implications for environmental detection of methylotrophy and evidence for convergent evolution. J Bacteriol 190:3817-23 (2008) doi:10.1128/JB.00180-08
